Hdac1 (MGI:MGI:108086)
GO-CAM causal activity model. Organism: Mus musculus.

Annotated activities:
- Hdac1 has DNA binding [direct assay: PMID 14593184]
- Hdac1 has RNA polymerase II-specific DNA-binding transcription factor binding; input Mkx [physical interaction: PMID 19235719]
- Hdac1 has chromatin binding; input Hesx1; occurs in future neurohypophysis [direct assay: PMID 16678101]
- Hdac1 has chromatin binding; input Mc2r [direct assay: PMID 16109736]
- Hdac1 has chromatin binding; input Pparg [direct assay: PMID 17905753]
- Hdac1 has chromatin binding; input Gh [direct assay: PMID 17392792]
- Hdac1 has chromatin binding [direct assay: PMID 15608638]
- Hdac1 acts causally upstream of or within negative regulation of intrinsic apoptotic signaling pathway [genetic interaction: PMID 21093383]
- Hdac1 acts causally upstream of or within hippocampus development [genetic interaction: PMID 19380719]
- Hdac1 acts causally upstream of or within positive regulation of oligodendrocyte differentiation (occurs in cerebral cortex) [genetic interaction: PMID 19503085]
- Hdac1 acts causally upstream of or within negative regulation of canonical Wnt signaling pathway [genetic interaction: PMID 19503085]
- Hdac1 acts causally upstream of or within positive regulation of oligodendrocyte differentiation (occurs in spinal cord) [genetic interaction: PMID 19503085]
- Hdac1 acts causally upstream of or within negative regulation of canonical NF-kappaB signal transduction [genetic interaction: PMID 19805123]
- Hdac1 acts causally upstream of or within endoderm development (results in development of midgut) [direct assay: PMID 15060137]
- Hdac1 acts causally upstream of or within neuron differentiation [genetic interaction: PMID 19380719]
- Hdac1 acts causally upstream of or within negative regulation of transcription by RNA polymerase II [direct assay: PMID 8917507]
- Hdac1 acts causally upstream of or within negative regulation of DNA-templated transcription [direct assay: PMID 9271381]
- Hdac1 has promoter-specific chromatin binding [direct assay: PMID 22770845]
- Hdac1 has protein binding; input Mta2 [physical interaction: PMID 14645126]
- Hdac1 has protein binding; input Eed [physical interaction: PMID 12900441]
- Hdac1 has protein binding; input Hdac1 [physical interaction: PMID 14645126]
- Hdac1 has protein binding; input Rere [physical interaction: PMID 14645126]
- Hdac1 has protein binding; input Chd4 [physical interaction: PMID 22075476]
- Hdac1 has protein binding; input Rbbp7 [physical interaction: PMID 11836251]
- Hdac1 has protein binding; input Ppp2ca [physical interaction: PMID 16109736]
- Hdac1 has protein binding; input Ubtf [physical interaction: PMID 19796622]
- Hdac1 has protein binding; input Tcf7l2 [physical interaction: PMID 19503085]
- Hdac1 has protein binding; input Smyd1 [physical interaction: PMID 11923873]
- Hdac1 has protein binding; input Mta3 [physical interaction: PMID 22075476]
- Hdac1 has protein binding; input Sall4 [physical interaction: PMID 19796622]
- Hdac1 has protein binding; input Sall1 [physical interaction: PMID 11836251]
- Hdac1 has protein binding; input Hnf1b [physical interaction: PMID 15509593]
- Hdac1 has protein binding; input L3mbtl2 [physical interaction: PMID 22770845]
- Hdac1 has protein binding; input Mnt [physical interaction: PMID 16103876]
- Hdac1 has protein binding; input Pias3 [physical interaction: PMID 17442941]
- Hdac1 has protein binding; input Mta1 [physical interaction: PMID 11836251]
- Hdac1 has protein binding; input Arid1a [physical interaction: PMID 24335282]
- Hdac1 has protein binding; input Skor2 [physical interaction: PMID 21937600]
- Hdac1 has protein binding; input Sin3b [physical interaction: PMID 16103876, PMID 9139821]
- Hdac1 has protein binding; input Mbd3 [physical interaction: PMID 16462733]
- Hdac1 has protein binding; input Gsc [physical interaction: PMID 17568773]
- Hdac1 has protein binding; input Ppp1cc [physical interaction: PMID 16109736]
- Hdac1 has protein binding; input Ezh2 [physical interaction: PMID 12900441]
- Hdac1 has protein binding; input Hr [physical interaction: PMID 11641275]
- Hdac1 has protein binding [physical interaction: PMID 8917507]
- Hdac1 has protein binding; input Msx3 [physical interaction: PMID 11115394]
- Hdac1 has protein binding; input Znhit1 [physical interaction: PMID 19501046]
- Hdac1 has protein binding; input Daxx [physical interaction: PMID 12529400]
- Hdac1 has protein binding; input Hdac2 [physical interaction: PMID 11836251]
- Hdac1 has transcription corepressor activity [direct assay: PMID 15509593]
Other statements:
- Hdac1 (located in heterochromatin (part of early embryonic cell (metazoa); part of inner cell mass)) [direct assay: PMID 14643676]
- Hdac1 (located in heterochromatin (part of trophectoderm; part of trophectodermal cell)) [direct assay: PMID 14643676]
- Hdac1 (located in heterochromatin) [direct assay: PMID 14519686]
- Hdac1 (located in neuronal cell body (part of radial glial cell; part of central nervous system)) [direct assay: PMID 18651664]
- Hdac1 (located in nucleus (part of T cell)) [direct assay: PMID 21874024]
- Hdac1 (located in nucleus (part of embryo; part of early embryonic cell (metazoa))) [direct assay: PMID 20720167]
- Hdac1 (located in nucleus) [direct assay: PMID 11115394]
- Hdac1 (located in nucleus) [direct assay: PMID 22770845]
- Hdac1 (part of NuRD complex (located in granulosa cell (part of ovary))) [direct assay: PMID 22075476]
- Hdac1 (part of NuRD complex) [physical interaction: PMID 16462733]
- Hdac1 (part of histone deacetylase complex) [physical interaction: PMID 14645126]
- Hdac1 (part of protein-containing complex) [direct assay: PMID 19796622]
- Hdac1 (part of transcription regulator complex) [physical interaction: PMID 17182846]
- Hdac1 (part of transcription repressor complex) [physical interaction: PMID 17182846]